peptide chain release factor 3 (prfC, PA3903)

Organism: Pseudomonas aeruginosa PAO1
Location: Cytoplasmic
General function: cellular protein metabolic process, translational termination
Specific function: GTP binding, translation release factor activity, codon specific, GTPase activity